Pathway figure: APP regulation of mitochondrial OXPHOS metabolism
Paper: Amyloid precursor protein‐mediated mitochondrial regulation and Alzheimer's disease. M Isabel G Lopez Sanchez, et al. Br J Pharmacol. 2019 Sep;176(18):3464-3474. PMC6715589, F2
Text mining of the figure suggests these Homo sapiens genes: APP, INSR, BAD

Caption: Mechanisms of APP regulation of mitochondrial OXPHOS metabolism. APP accumulates in the protein import channels of mitochondria (TIM/TOM), preventing the import of nuclear‐encoded mitochondrial proteins, including subunits of OXPHOS complexes (I‐IV, ATP synthase) (1). Binding of sAPPα to an unknown cell membrane receptor, potentially the InsR, may activate the PI3K/Akt pathway to decrease mtDNA transcription of OXPHOS subunits (2). APP and APP‐derived peptides can be produced and processed at MAMs (3). An accumulation of unprocessed CTF99 and AICDs in mitochondria has been linked to altered lipid composition and disruption of mitochondrial membranes that interfere with OXPHOS function (4). Pathological binding of ABAD to Aβ in mitochondria causes leakage of ROS and mitochondrial dysfunction (5), but the effects of this binding on mtDNA processing have not been investigated yet. TIM, translocase of the inner membrane; TOM, translocase of the mitochondrial outer membrane.
